Pathway figure: Haploinsufficient tumor suppressor genes
Paper: Haploinsufficient tumor suppressor genes. Kazushi Inoue, et al. Adv Med Biol. ;118:83-122. PMC5494974, F3
Automatic matches of the figure's words to Homo sapiens gene names (unchecked): CDK2, CDK6, CDK4, MYC, JUN, EGR1, ATM

Caption: Cyclin D/Cdks are activated in response to mitogenic signals and initiate phosphorylation of Rb, a process that is completed by cyclin E - Cdk2. Once cells enter the S phase, cyclin E is degraded and cyclin A enters into complexes with Cdk2. Proteins of the Ink4 family (p15, p16, p18, p19) bind only to Cdk4 and inhibit its activity while those in the Kip/Cip family (p21, p27, p57) inhibit cyclin-bound Cdks (–). Both p21Cip1 and p27Kip1 act as an assembly factor (AF; ref. ). Arf is induced by potentially oncogenic signals stemming from overexpression of oncogenes such as c-Myc, E2F1, and activated Ras, which quenches inappropriate mitogenic signaling by diverting incipient cancer cells to undergo p53-dependent growth arrest or cell death (, ). Dmp1 is activated by oncogenic Ras or HER2, which, in turn, binds and activates the Arf promoter and induces cell cycle arrest (, ). Three different splicing variants have been reported for human DMP1 (, ). Dmp1 (Dmp1α) directly binds to the CD13 () and Arf () promoters to transactivate the gene expression, thereby accelerates myeloid cell differentiation by interfering cell cycle progression. Interestingly the CD13 promoter activation is inhibited by D-type cyclins in a Cdk-independent fashion (, ; see the dotted line for inhibition) while the Arf promoter activation is stimulated by cyclin D1 () in a Cdk-dependent fashion (, ). Other transcriptional targets for Dmp1α include Areg, Thbp-1, JunB, and Egr1 (), suggesting that it is also involved in signal transduction related to angiogenesis and/or metastasis. Dmp1α physically interacts with p53 and neutralizes all the activities of Mdm2 to activate the p53 pathway (, ). Both Dmp1−/− and Dmp1+/− mice show hypersensitivity to develop tumors in response to carcinogen or γ-irradiation. E2F1-3a (, ) directly binds to the Dmp1 promoter and causes transcriptional repression (). The Dmp1 promoter is repressed by NF-κB through direct binding of the promoter to RelA (). Conversely, the Dmp1 promoter is activated by the oncogenic Ras-Raf-MEK-ERK-Jun pathway () and HER2-Pi3k-Akt-NF-κB (), and thus Ras or HER2-driven carcinogenesis is dramatically accelerated in Dmp1-null mice. The transcription factor AML1 locus is frequently translocated to create hybrid molecules in human acute leukemias, and plays essential roles in normal hematopoiesis through dimerization of its partner CBFβ (, ). Direct transcriptional activation of the ARF promoter by AML1 and its inhibition by AML1-ETO has been reported (). 53BP1 is a p53-binding protein, and is involved in DNA-damage response by choosing recombination and end joining at DNA double-strand breaks (–). Haploid insufficiency of p27Kip1, p53, 53BP1, Dmp1α, Arf, AML1, and Egr1 TSGs are discussed in this review. These genes are shown in bold. The DMP1 locus generates other two splice variants, namely DMP1β and γ, and the oncogenic role of DMP1β has recently been demonstrated in vivo (–). Aberrant splicing of TSGs and their roles in carcinogenesis are currently extensively studied (, –), which can further affect the function of the remaining allele of haploinsufficient TSGs. Proteins that have mitogenic/oncogenic functions are shown in dark while those with tumor-suppressive activities are shown in white.
